L-alanylglycine (cpd11585) in ModelSEED biochemistry

formula C5H10N2O3, charge 0, mass 146.0; SMILES C[C@H]([NH3+])C(=O)NCC(=O)[O-]; InChIKey CXISPYVYMQWFLE-VKHMYHEASA-N

Synonyms: AG zwitterion; Ala-Gly; L-Ala-Gly zwitterion; L-alanyl-glycine; L-alanylglycine zwitterion; ala-gly; {[(2S)-2-ammoniopropanoyl]amino}acetate; {[(2S)-2-azaniumylpropanoyl]amino}acetate

MetaCyc ALA-GLY; ChEBI 73786; BiGG L_alagly

Formed in:
- H2O [inside] + ATP [inside] + L-alanylglycine [outside] => ADP [inside] + Phosphate [inside] + H+ [inside] + L-alanylglycine [inside] (rxn05542, EC 3.6.3.23, 3.A.1.5.-)
- ATP + Glycine + L-Alanine <=> ADP + Phosphate + H+ + L-alanylglycine (rxn09908)
- H+ [inside] + L-alanylglycine [outside] <=> H+ [outside] + L-alanylglycine [inside] (rxn12625)
- H2O + ala-gly-ala-gly <=> 2 L-alanylglycine (rxn19569, EC 3.4.14.6)
Consumed in:
- H2O + L-alanylglycine <=> Glycine + L-Alanine (rxn12641, EC 3.4.13.18)